Pathway figure: Spermidine biosynthetic pathway
Paper: Exploring the Lesser-Known Bioactive Natural Products of Plant Species of the Genus Cannabis L.: Alkaloids, Phenolic Compounds, and Their Therapeutic Potential. Raphaël Boucher, et al. Plants (Basel). 2025 May;14(9). PMC12073235, F6
Candidate Homo sapiens genes, from OCR of the figure and alias matching: AZIN2, GADL1, ODC1, SLC25A21, CPA1, AMD1

Caption: Spermidine biosynthetic pathway. (A) General biosynthesis of putrescine. ODC, ornithine decarboxylase. Arrow represents one biochemical reaction. ADC, arginine decarboxylase. AIH, agmatine iminohydrolase. CPA, N-carbamoylputrescine amidase. Ornithine decarboxylase (E.C. 4.1.1.17) produces putrescine and CO2 from L-ornithine. Arginine decarboxylase (E.C. 4.1.1.19) produces agmatine and CO2 from L-arginine. Agmatine iminohydrolase (E.C. 3.5.3.12) produces N-carbamoylputrescine and NH3 from agmatine. N-carbamoylputrescine amidase (E.C. 3.5.1.53) produces putrescine through hydrolysis, generating NH3 and CO2 as well. (B) General biosynthesis of spermidine. SAMDC, S-adenosylmethionine decarboxylase. SPDS, spermidine synthase. S-adenosylmethionine decarboxylase (E.C. 4.1.1.50) produces S-adenosylmethioninamine and CO2 through decarboxylation of S-adenosyl-L-methionine. Spermidine synthase (E.C. 2.5.1.16) utilizes the aforementioned S-adenosylmethioninamine to transfer a propylamine group to putrescine, generating spermidine and S-methyl-5′-thioadenosine
